Pathway figure: LncRNAs orchestrate MR in solid tumor cells by influencing interactions between tumor and non-tumor cells in TME
Paper: LncRNA mediated metabolic reprogramming: the chief culprits of solid tumor malignant progression: an update review. Kun Fang, et al. Nutr Metab (Lond). 2024;21(NA). PMC11549785, F4
Candidate Homo sapiens genes, from OCR of the figure and alias matching: TAM, HISLA, CXCL14, LDHA, LINC00092, PFKFB2

Caption: LncRNAs orchestrate MR in solid tumor cells by influencing interactions between tumor and non-tumor cells in TME. LncRNAs directly impact the functions of tumor and non-tumor cells within the TME and establish intercellular signaling pathways that modify it, regulating tumor cell MR and ultimately promoting the malignant progression of tumors. In this figure, we mainly summarize that: (A) TAMs secret EVs which containing lncRNA HISLA to stabilize and upregulate HIF-1α in tumor cells. Enhanced HIF-1α expression mediates AG alterations to sustain the malignant growth of tumors by activating the transcription of GLUT1 and LDHA mRNAs. This process is further augmented by a reciprocal interaction where substantial lactate production by glycolytic tumor cells induces HISLA expression in macrophages, thus activating TAMs and creating a forward feedback loop that reinforces tumorigenic activities. (B) The chemokine CXCL14, produced by CAFs, has been identified to upregulate the expression of lncRNA LINC00092. Further, LINC00092 activates glycolysis in tumor cells by binding the PFKFB2 to facilitate MR of tumor cells
